Pathway figure: Punicalagin Attenuates LPS-Induced Inflammation and ROS Production in Microglia by Inhibiting the MAPK/NFKB Signaling Pathway and NLRP3 Inflammasome Activation
Paper: Punicalagin Attenuates LPS-Induced Inflammation and ROS Production in Microglia by Inhibiting the MAPK/NF-κB Signaling Pathway and NLRP3 Inflammasome Activation. Jung Lo, et al. J Inflamm Res. 2022;15:5347-5359. PMC9484772, F1

Caption: Figure
